Organism: Homo sapiens

Steps:

Step 1: Defective RFT1 does not flip the N-glycan precursor
The N-glycan precursor is flipped across the ER membrane, moving it from the cytosolic side to the ER lumenal side. The exact mechanism of this translocation is not well understood but protein RFT1 homolog (RFT1) is known to be involved (Helenius et al. 2002). Defects in RFT1 are associated with congenital disorder of glycosylation 1n (RFT1-CDG, CDG-1n). The disease is a multi-system disorder characterised by under-glycosylated serum glycoproteins. Early-onset developmental retardation, dysmorphic features, hypotonia, coagulation disorders and immunodeficiency are reported features of this disorder. In a patient with RFT1-CDG, Haeuptle et al. identified a homozygous C-T transition at nucleotide 199, resulting in a substitution of cysteine for arginine at codon 67 (R67C) (Haeuptle et al. 2008).
Failed reaction: it does not take place, and no products form. Normal inputs: glycan G00006
Takes place in: cytoplasmic side of endoplasmic reticulum membrane
Defective catalyst: RFT1 R67C [endoplasmic reticulum membrane], lacking its normal glycolipid floppase activity
Where:
  glycan G00006 = (alpha-D-mannosyl)4-beta-D-mannosyldiacetylchitobiosyldiphosphodolichol
PMID: 11807558, 18313027

Participating genes (1): RFT1

Name of the pathway: Defective RFT1 causes CDG-1n
Reactome R-HSA-4570571

Parent pathway: Diseases associated with N-glycosylation of proteins

The N-glycan precursor is flipped across the ER membrane, moving it from the cytosolic side to the ER lumenal side. The exact mechanism of this translocation is not well understood but protein RFT1 homolog (RFT1) is known to be involved (Helenius et al. 2002). Defects in RFT1 are associated with congenital disorder of glycosylation 1n (RFT1-CDG, CDG-1n). The disease is a multi-system disorder characterised by under-glycosylated serum glycoproteins. Early-onset developmental retardation, dysmorphic features, hypotonia, coagulation disorders and immunodeficiency are reported features of this disorder (Haeuptle et al. 2008).
PMID: 11807558, 18313027